EC 3.1.3.2: acid phosphatase (BRENDA) (part 8 of 16)

Protein in Pseudomonas aeruginosa: studied in [Lucchini 1990, Domenech 1992, Lisa 1984, Garrido 1988, Garrido 1990]
Substrates and products in Pseudomonas aeruginosa: 2-naphthyl phosphate + H2O -> 2-naphthol + phosphate [Lucchini 1990]; 4-nitrophenyl phosphate + H2O -> 4-nitrophenol + phosphate [Lucchini 1990, Domenech 1992, Lisa 1984, Garrido 1988, Garrido 1990]; no activity with phosphorylcholine and phosphorylethanolamine as substrates [Lucchini 1990]; pyridoxal 5'-phosphate + H2O -> pyridoxal + phosphate [Lucchini 1990]; phosphorylcholine + H2O -> choline + phosphate [Domenech 1992]; the enzyme shows high substrate specificity, no activity with pyridoxal 5'-phosphate, glucose 6-phosphate, fructose 6-phosphate, fructose 1,6-diphosphate, AMP, ADP, and ATP [Garrido 1990]; phosphorylcholine + H2O -> choline + phosphate (preferred substrate compared to phosphorylethanolamine) [Garrido 1990]; phosphorylethanolamine + H2O -> ethanolamine + phosphate [Garrido 1990]
Metals and ions in Pseudomonas aeruginosa: Mg2+ [Lucchini 1990, Lisa 1984, Garrido 1990]; Cu2+ (activates) [Domenech 1992]; Mg2+ (activates) [Domenech 1992, Garrido 1988]; Zn2+ (activates, most effective cation) [Domenech 1992]; no effect by NH4Cl, LiCl, and KCl [Garrido 1988]
Activators (+) in Pseudomonas aeruginosa: the enzyme is induced by choline and its metabolic derivatives, e.g. betaine, dimethylglycine, and sarcosine [Lucchini 1990]; the enzyme is induced by choline and its metabolic derivatives, most effectively by betaine and dimethylglycine, low induction by sarcosine, poor induction by glycine and ethanolamine, choline, phosphorylcholine, and betaine are inhibitory in vitro [Lisa 1984]; the enzyme is induced by betaine, choline, and N,N-dimethylglycine as sole carbon and nitrogen sources [Garrido 1990]
Inhibitors (-) in Pseudomonas aeruginosa: no inhibition by choline, betaine, trimethylammonium or phosphorylcholine at 5 mM each [Lucchini 1990]; Al3+ (multi-site inhibition) [Domenech 1992]; atropine (substrate 4-nitrophenyl phosphate slightly increases the inhibitory effect) [Lisa 1984]; betaine [Lisa 1984]; choline [Lisa 1984]; decamethonium (substrate 4-nitrophenyl phosphate slightly increases the inhibitory effect) [Lisa 1984]; gallamine (substrate 4-nitrophenyl phosphate slightly decreases the inhibitory effect) [Lisa 1984]; the enzyme is induced by choline and its metabolic derivatives, most effectively by betaine and dimethylglycine, low induction by sarcosine, poor induction by glycine and ethanolamine, but choline, phosphorylcholine, and betaine are inhibitory in vitro [Lisa 1984]; neostigmine (substrate 4-nitrophenyl phosphate slightly increases the inhibitory effect) [Lisa 1984]; phosphoryl choline [Lisa 1984]; procaine (substrate 4-nitrophenyl phosphate slightly decreases the inhibitory effect) [Lisa 1984]; tubocurarine (substrate 4-nitrophenyl phosphate slightly decreases the inhibitory effect) [Lisa 1984]; 2-amino-2-hydroxymethyl-1,3-propanediol [Garrido 1988]; 2-amino-2-methyl-1,3-propanediol [Garrido 1988]; 2-amino-2-methyl-1-propanol [Garrido 1988]; alaninol [Garrido 1988]; no or poor inhibition by DL-serine and D-alanine, and by 1-propanol, 3-methyl-1-butanol, 3-methyl-1-butanol, and choline, enzyme inhibition is more effective with N-trimethylated compounds than with N-triethylated ones [Garrido 1988]; N-tetraethylammonium [Garrido 1988]; N-tetramethylammonium [Garrido 1988]; N-trimethylammonium [Garrido 1988]; serinol [Garrido 1988]; phosphorylcholine (substrate inhibition) [Garrido 1990]; Phosphorylethanolamine (substrate inhibition) [Garrido 1990]
Ki in Pseudomonas aeruginosa: inhibition kinetics [Domenech 1992, Garrido 1988, Garrido 1990]; 0.6 mM for N-tetramethylammonium (pH 5.0, 37°C, partially purified enzyme) [Garrido 1988]; 4.2 mM for N-tetraethylammonium (pH 5.0, 37°C, partially purified enzyme) [Garrido 1988]; 1 mM for phosphorylcholine (pH 5.0, 37°C) [Garrido 1990]; 3 mM for Phosphorylethanolamine (pH 5.0, 37°C) [Garrido 1990]
KM in Pseudomonas aeruginosa: kinetics [Domenech 1992, Garrido 1988, Garrido 1990]; 1 mM for Zn2+ (pH 5.0, 37°C, partially purified enzyme) [Domenech 1992]; 1.4 mM for Mg2+ (pH 5.0, 37°C, partially purified enzyme) [Domenech 1992]; 3.5 mM for Cu2+ (pH 5.0, 37°C, partially purified enzyme) [Domenech 1992]; 0.35 mM for Mg2+ (pH 5.0, 37°C, partially purified enzyme) [Garrido 1988]; 2 mM for 4-nitrophenyl phosphate (pH 5.0, 37°C, partially purified enzyme) [Garrido 1988]; 0.2 mM for phosphorylcholine (pH 5.0, 37°C) [Garrido 1990]; 0.7 mM for Phosphorylethanolamine (pH 5.0, 37°C) [Garrido 1990]; 2 mM for 4-nitrophenyl phosphate (pH 5.0, 37°C) [Garrido 1990]
Specific activity in Pseudomonas aeruginosa: activity in cell culture grown in presence of different inducing compounds [Lisa 1984]; 1 µmol/min/mg (partially purified enzyme) [Garrido 1988]
Localisation in Pseudomonas aeruginosa: periplasm [Lucchini 1990, Domenech 1992, Garrido 1988, Garrido 1990]
Source tissue in Pseudomonas aeruginosa: the enzyme is induced by betaine, choline, and N,N-dimethylglycine as sole carbon and nitrogen sources [Garrido 1990]
pH optimum in Pseudomonas aeruginosa: 5 (assay at) [Lucchini 1990, Domenech 1992, Lisa 1984, Garrido 1988, Garrido 1990]
Temperature optimum in Pseudomonas aeruginosa: 37 °C (assay at) [Lucchini 1990, Domenech 1992, Lisa 1984, Garrido 1988, Garrido 1990]
Storage in Pseudomonas aeruginosa: 4°C, partially purified enzyme, precipitated by 90% ammonium sulfate, in Tris-HCl, pH 7.4, stable for at least 3 months [Garrido 1988]
Purification in Pseudomonas aeruginosa: partially by preparation of periplasmic fraction including MgCl2 treatment and ammonium sulfate precipitation, co-purification of cholinesterase, which is removed by gel filtration [Garrido 1988]; partially by ammonium sulfate fractionation and gel filtration [Garrido 1990]

Protein in Oryctolagus cuniculus: studied in [Chen 1988, Helwig 1978]; multiple enzyme forms: S1, S2, Szn, S3 and S4 [Gonzales 1973a, Gonzales 1973b]
Substrates and products in Oryctolagus cuniculus: 1-naphthyl phosphate + H2O -> 1-naphthol + phosphate [Chen 1988, Helwig 1978]; 2-glycerophosphate + H2O -> glycerol + phosphate [Chen 1988, Gonzales 1973b]; AMP + H2O -> adenosine + phosphate [Chen 1988, Helwig 1978]; CMP + H2O -> cytidine + phosphate [Chen 1988, Helwig 1978]; Glucose 6-phosphate + H2O -> Glucose + phosphate [Chen 1988]; GMP + H2O -> guanosine + phosphate [Chen 1988, Helwig 1978]; phosphopyruvate + H2O -> pyruvate + phosphate [Chen 1988, Helwig 1978]; 2,3-diphosphoglycerate + H2O -> ? (hydrolysed by basic enzyme form, no activity with acidic enzyme form) [Helwig 1978]; 4-nitrophenyl phosphate + H2O -> 4-nitrophenol + phosphate [Helwig 1978]; ATP + H2O -> ADP + phosphate (no activity) [Helwig 1978]; D-fructose 1,6-diphosphate + H2O -> ? [Helwig 1978]; D-ribose 5-phosphate + H2O -> D-ribose + phosphate [Helwig 1978]; Glucose 6-phosphate + H2O -> Glucose + phosphate (hydrolysed by the basic enzyme form, no hydrolysis by the acidic enzyme form) [Helwig 1978]; pyridoxal 5'-phosphate + H2O -> pyridoxal + phosphate [Helwig 1978]; UMP + H2O -> uridine + phosphate [Helwig 1978]; 1-naphthyl phosphate + H2O -> 1-naphthol + phosphate (isoenzyme S4 and S1, no activity with isoenzyme S3, S2, and Szn) [Gonzales 1973b]; 3'-AMP + H2O -> adenosine + phosphate (isoenzyme S4, weak activity with isoenzyme S1, no activity with isoenzyme S2, S3 and Szn) [Gonzales 1973b]; 5'-AMP + H2O -> adenosine + phosphate [Gonzales 1973b]; ADP + H2O -> AMP + phosphate (isoenzyme S4 and S1, no activity with isoenzyme S3) [Gonzales 1973b]; ATP + H2O -> ADP + phosphate [Gonzales 1973b]; creatine phosphate + H2O -> creatine + phosphate [Gonzales 1973b]; diphosphate + H2O -> 2 phosphate [Gonzales 1973b]; glucose 1-phosphate + H2O -> glucose + phosphate [Gonzales 1973b]; Glucose 6-phosphate + H2O -> Glucose + phosphate (isoenzyme S3 and S4, weak activity with isoenzyme S1, S2 and Szn) [Gonzales 1973b]
Inhibitors (-) in Oryctolagus cuniculus: Creatine (inhibition of enzyme form S2, S3 and S4. Slight inhibition of enzyme form S1) [Gonzales 1973a]; formaldehyde (enzyme form S3, S2, and S1) [Gonzales 1973a]; Tartrate (inhibition of enzyme form S2 and S3. Slight inhibition of enzyme form S1) [Gonzales 1973a]; Zn2+ (inhibition of enzyme form S3 and S1) [Gonzales 1973a]; F- [Helwig 1978]; formaldehyde [Helwig 1978]; Hg2+ (HgCl2) [Helwig 1978]; NaH2PO4 [Helwig 1978]; Tartrate [Helwig 1978]; Na2HPO4 [Gonzales 1973b]
KM in Oryctolagus cuniculus: 0.25 mM for 4-nitrophenyl phosphate (acidic enzyme form) [Helwig 1978]; 1.75 mM for 4-nitrophenyl phosphate (basic enzyme form) [Helwig 1978]
Specific activity in Oryctolagus cuniculus: 0.7 µmol/min/mg (acidic enzyme form) [Helwig 1978]; 12 µmol/min/mg (basic enzyme form) [Helwig 1978]
Localisation in Oryctolagus cuniculus: cytoplasm [Chen 1988]
Source tissue in Oryctolagus cuniculus: kidney [Chen 1988]; lens [Chen 1988]; semen (enzyme forms S4, S3, S2, and Szn are present in cytoplasmic droplets. Enzyme forms S4, S3, and Szn are present in reproductive tract particles. Enzyme form S4 and Szn are present in acrosomal extract and intact epididymal sperm. Heads and midpieces from fragmented epididymal sperm contain enzyme forms S4 and S3 and small amounts of S2, Szn and S1) [Gonzales 1973a]; seminal plasma (enzyme form S2, and Szn) [Gonzales 1973a]; spermatozoon [Gonzales 1973a, Gonzales 1973b]; kidney (cortex) [Helwig 1978]
Subunits in Oryctolagus cuniculus: x * 64000, SDS-PAGE [Helwig 1978]
Molecular weight in Oryctolagus cuniculus: 64000 Da (x * 64000, SDS-PAGE) [Helwig 1978]; 101000 Da (basic enzyme form, glycerol gradient ultracentrifugation) [Helwig 1978]; 45000-49000 Da (isoenzyme S1, disc gel electrophoresis) [Gonzales 1973b]; 64000 Da (isoenzyme Szn, disc gel electrophoresis, gel filtration) [Gonzales 1973b]; 86000 Da (isoenzyme S2, disc gel electrophoresis) [Gonzales 1973b]; 123000 Da (isoenzyme S3, disc gel electrophoresis) [Gonzales 1973b]
pH optimum in Oryctolagus cuniculus: 3.4-5.4 (acidic enzyme form) [Helwig 1978]; 3.8-4.2 (basic enzyme form) [Helwig 1978]; 4.5 (isoenzyme S3, hydrolysis of alpha-naphthyl phosphate) [Gonzales 1973b]; 5.2 (isoenzyme S1, hydrolysis of alpha-naphthyl phosphate) [Gonzales 1973b]; 5.5 (isoenzyme S2, hydrolysis of alpha-naphthyl phosphate) [Gonzales 1973b]; 6 (isoenzyme Szn, hydrolysis of alpha-naphthyl phosphate) [Gonzales 1973b]
Temperature optimum in Oryctolagus cuniculus: 55 °C [Helwig 1978]
Purification in Oryctolagus cuniculus: an acid and a basic enzyme form [Helwig 1978]

Protein in Clostridium perfringens: B1Q002 (ATCC 10543) [Reilly 2009]; studied in [Wang 2010]
Substrates and products in Clostridium perfringens: 3'-TMP + H2O -> thymidine + phosphate [Reilly 2009]; 4-methylumbelliferyl phosphate + H2O -> 4-methylumbelliferol + phosphate [Reilly 2009]; 5'-AMP + H2O -> adenosine + phosphate [Reilly 2009]; 5'-GMP + H2O -> guanosine + phosphate [Reilly 2009]; 5'-TMP + H2O -> thymidine + phosphate [Reilly 2009]; 5'-UMP + H2O -> uridine + phosphate [Reilly 2009]; p-nitrophenyl phosphate + H2O -> p-nitrophenol + phosphate (further substrates: phenolphthalein bisphosphate, phenolphthalein monophosphate) [Reilly 2009]; 4-nitrophenyl phosphate + H2O -> 4-nitrophenol + phosphate [Wang 2010]
Metals and ions in Clostridium perfringens: Co2+ [Reilly 2009]; Cr2+ [Reilly 2009]; Cu2+ [Reilly 2009]; Mg2+ (5 mM Mg2Cl2 enhances activity) [Wang 2010]; NaF (inhibits activity) [Wang 2010]
Activators (+) in Clostridium perfringens: Triton X-100 [Wang 2010]
Inhibitors (-) in Clostridium perfringens: Cd2+ [Reilly 2009]; Ce3+ [Reilly 2009]; guanosine [Reilly 2009]; Hg2+ [Reilly 2009]; molybdate [Reilly 2009]; NaF [Reilly 2009]; Pb2+ [Reilly 2009]; ribose [Reilly 2009]; Sm2+ [Reilly 2009]; Tartrate [Reilly 2009]; vanadate [Reilly 2009]; SDS [Wang 2010]
IC50 in Clostridium perfringens: for Pb2+ (80% inhibition at 1 mM) [Reilly 2009]; 0.0012 mM for Hg2+ [Reilly 2009]; 0.5 mM for NaF [Reilly 2009]
KM in Clostridium perfringens: 0.221 mM for 5'-UMP [Reilly 2009]; 0.222 mM for 5'-TMP [Reilly 2009]; 0.269 mM for 5'-AMP [Reilly 2009]; 0.283 mM for 5'-GMP [Reilly 2009]; 0.658 mM for p-nitrophenyl phosphate [Reilly 2009]; 2.84 mM for 4-nitrophenyl phosphate (pH 4.8, 37°C) [Wang 2010]
Specific activity in Clostridium perfringens: 46.5 µmol/min/mg (substrate 5'-AMP) [Reilly 2009]; 47.4 µmol/min/mg (substrate 5'-TMP) [Reilly 2009]; 52.1 µmol/min/mg (substrate 5'-GMP) [Reilly 2009]; 71.4 µmol/min/mg (substrate 5'-UMP) [Reilly 2009]; 98.3 µmol/min/mg (substrate p-nitrophenyl phosphate) [Reilly 2009]
Function in Clostridium perfringens: malfunction (A CPE0201 mutant does not grow in a minimal medium containing 4-nitrophenyl phosphate, while it shows normal growth when Na2HPO4 is added to the medium) [Wang 2010]; physiological function (enzyme is associated with the surface of the cell, where it may function to acquire inorganic phosphate from organic phosphomonoesters in acidic conditions, which could play an important role in the survival and growth of Clostridium perfringens in the host tissue) [Wang 2010]
Variants in Clostridium perfringens: D100A (1% wild-type activity) [Reilly 2009]
Subunits in Clostridium perfringens: homodimer (2 * 31000, analytical ultracentrifugation, gel filtration, SDS-PAGE) [Reilly 2009]
Molecular weight in Clostridium perfringens: 31000 Da (2 * 31000, analytical ultracentrifugation, gel filtration, SDS-PAGE) [Reilly 2009]; 32500 Da (calculated from cDNA) [Wang 2010]
pH optimum in Clostridium perfringens: 5.6 (substrate p-nitrophenyl phosphate) [Reilly 2009]; 6 (substrate 5'-UMP) [Reilly 2009]; 4.8 [Wang 2010]
pH range in Clostridium perfringens: 4.6-5.2 (enzyme retains only 27% of the optimal activity at pH 4.4, which is rapidly increased to 60% at pH 4.6. It retains 94% of optimal activity at pH 5.0, but the activity dramatically drops to 67% at pH 5.2) [Wang 2010]
Temperature optimum in Clostridium perfringens: 37 °C (assay at) [Wang 2010]; 40 °C (optimal activity) [Wang 2010]
Thermal stability in Clostridium perfringens: 50 °C (activity drops rapidly by 78% at 50°C and by 84% at 55°C) [Wang 2010]
Cloning in Clostridium perfringens: His-tagged version expressed in Escherichia coli BL21 AI [Reilly 2009]; expressed in Escherichia coli as a GST-fusion protein [Wang 2010]
Purification in Clostridium perfringens: immobilized metal ion affinity chromatography (Ni2+), anion-exchange chromatography [Reilly 2009]
Names used in Clostridium perfringens: class C acid phosphatase [Reilly 2009]; acid phosphatase [Wang 2010]; CPE0201 [Wang 2010]

Protein in Schizosaccharomyces pombe: studied in [Schweingruber 1986, Dibenedetto 1981, Dibenedetto 1975, Dibenedetto 1972]
Natural substrates and products in Schizosaccharomyces pombe: the organism contains in addition to phosphate repressible acid phosphatase a thiamin repressible acid phosphatase [Schweingruber 1986]
Substrates and products in Schizosaccharomyces pombe: 2-glycerophosphate + H2O -> glycerol + phosphate [Schweingruber 1986, Dibenedetto 1972]; 5'-TMP + H2O -> thymidine + phosphate [Schweingruber 1986]; ATP + H2O -> ADP + phosphate [Schweingruber 1986]; CMP + H2O -> cytidine + phosphate [Schweingruber 1986, Dibenedetto 1972]; glucose 1-phosphate + H2O -> glucose + phosphate [Schweingruber 1986]; different substrate specificity of phosphate repressible enzyme and thiamine repressible enzyme [Schweingruber 1986]; myo-inositol 2-monophosphate + H2O -> myo-inositol + phosphate [Schweingruber 1986]; O-phospho-L-Tyr + H2O -> Tyr + phosphate [Schweingruber 1986]; p-nitrophenyl phosphate + H2O -> p-nitrophenol + phosphate [Schweingruber 1986, Dibenedetto 1981, Dibenedetto 1975, Dibenedetto 1972]; 1-naphthyl phosphate + H2O -> 1-naphthol + phosphate [Dibenedetto 1972]; 2',3'-cAMP + H2O -> ? [Dibenedetto 1972]; ADP + H2O -> AMP + phosphate [Dibenedetto 1972]; alpha-glycerophosphate + H2O -> glycerol + phosphate [Dibenedetto 1972]; AMP + H2O -> adenosine + phosphate [Dibenedetto 1972]; ATP + H2O -> ADP + phosphate (no activity) [Dibenedetto 1972]; bis(p-nitrophenyl) phosphate + H2O -> ? (no activity) [Dibenedetto 1972]; D-fructose 1,6-diphosphate + H2O -> ? [Dibenedetto 1972]; D-fructose 6-phosphate + H2O -> D-fructose + phosphate [Dibenedetto 1972]; diphosphate + H2O -> 2 phosphate [Dibenedetto 1972]; Glucose 6-phosphate + H2O -> Glucose + phosphate [Dibenedetto 1972]; IMP + H2O -> ? [Dibenedetto 1972]; NADP+ + H2O -> NAD+ + phosphate [Dibenedetto 1972]; phenyl phosphate + H2O -> phenol + phosphate [Dibenedetto 1972]
Inhibitors (-) in Schizosaccharomyces pombe: phosphate [Dibenedetto 1975]; SO42- [Dibenedetto 1975]; arsenate [Dibenedetto 1972]; citrate [Dibenedetto 1972]; EDTA [Dibenedetto 1972]; F- (NaF) [Dibenedetto 1972]; Fe2+ (FeCl2) [Dibenedetto 1972]; Hg2+ [Dibenedetto 1972]; molybdate [Dibenedetto 1972]; NaH2PO4 [Dibenedetto 1972]; SO42- (Na2SO4) [Dibenedetto 1972]
KM in Schizosaccharomyces pombe: 0.17 mM for 4-nitrophenyl phosphate [Dibenedetto 1975]; 0.24 mM for 4-nitrophenyl phosphate (and a second Km-value of 0.26 mM) [Dibenedetto 1972]
Specific activity in Schizosaccharomyces pombe: 275 µmol/min/mg [Schweingruber 1986]; 412 µmol/min/mg [Dibenedetto 1975]
Localisation in Schizosaccharomyces pombe: cell surface [Schweingruber 1986]
Post-translational modification in Schizosaccharomyces pombe: glycoprotein (Asn-linked glycoprotein) [Schweingruber 1986]; glycoprotein (enzyme contains 66% neutral sugar. Mannose and galactose are main components of the carbohydrate moiety, glucosamine is present in lower amount) [Dibenedetto 1975]; side-chain modification (the enzyme contains 1 mol phosphate per mol of enzyme) [Dibenedetto 1975]
Subunits in Schizosaccharomyces pombe: dimer-tetramer dissociation/nonequilibrating system [Dibenedetto 1981]; x * 104000, enzyme dissociated in 8 M urea and 1% SDS, SDS-PAGE [Dibenedetto 1975]
Molecular weight in Schizosaccharomyces pombe: 180000 Da (dimer, equilibrium sedimentation) [Dibenedetto 1981]; 360000 Da (tetramer, gel filtration) [Dibenedetto 1981]; 104000 Da (x * 104000, enzyme dissociated in 8 M urea and 1% SDS, SDS-PAGE) [Dibenedetto 1975]; 381000 Da (gel filtration) [Dibenedetto 1975]; 383000 Da (sucrose density gradient centrifugation) [Dibenedetto 1975]
pH optimum in Schizosaccharomyces pombe: 2.7 (and a second optimum at pH 4.0-4.5, hydrolysis of 2-glycerophosphate and phenyl phosphate) [Dibenedetto 1972]; 3 (hydrolysis of 4-nitrophenyl phosphate) [Dibenedetto 1972]; 4-4.5 (and a second optimum at pH 2.7, hydrolysis of 2-glycerophosphate and phenyl phosphate) [Dibenedetto 1972]
pH stability in Schizosaccharomyces pombe: 3-5.5 (30°C, stable) [Dibenedetto 1972]
Thermal stability in Schizosaccharomyces pombe: 40 °C (rapid inactivation above) [Dibenedetto 1975]; 30 °C (pH 3.0-5.5, stable) [Dibenedetto 1972]; 50 °C (denaturation point) [Dibenedetto 1972]

Protein in Dioscorea cayenensis-rotundata: studied in [Kamenan 1983, Kamenan 1982]
Substrates and products in Dioscorea cayenensis-rotundata: 1-naphthyl phosphate + H2O -> 1-naphthol + phosphate [Kamenan 1983, Kamenan 1982]; 2-glycerophosphate + H2O -> glycerol + phosphate (enzyme B and C, no activity with enzyme A) [Kamenan 1983]; 2-naphthyl phosphate + H2O -> 2-naphthol + phosphate [Kamenan 1983, Kamenan 1982]; 5'-AMP + H2O -> adenosine + phosphate [Kamenan 1983]; ADP + H2O -> AMP + phosphate [Kamenan 1983]; alpha-glycerophosphate + H2O -> glycerol + phosphate (enzyme B and C, no activity with enzyme A) [Kamenan 1983]; ATP + H2O -> ADP + phosphate (enzyme B and C, no activity with enzyme A) [Kamenan 1983]; D-fructose 1,6-diphosphate + H2O -> ? (enzyme B and C, no activity with enzyme A) [Kamenan 1983]; D-fructose 6-phosphate + H2O -> D-fructose + phosphate (enzyme B and C, no activity with enzyme A) [Kamenan 1983]; D-ribose 5-phosphate + H2O -> D-ribose + phosphate [Kamenan 1983, Kamenan 1982]; glucose 1-phosphate + H2O -> glucose + phosphate (enzyme B and C, no activity with enzyme A) [Kamenan 1983]; Glucose 6-phosphate + H2O -> Glucose + phosphate (enzyme B and C, no activity with enzyme A) [Kamenan 1983]; glyceraldehyde-3-phosphoric acid diethylacetal + H2O -> ? [Kamenan 1983, Kamenan 1982]; p-nitrophenyl phosphate + H2O -> p-nitrophenol + phosphate [Kamenan 1983, Kamenan 1982]; phenyl phosphate + H2O -> phenol + phosphate (enzyme A, no activity with enzyme B and C) [Kamenan 1983]; 2',5'-ADP + H2O -> ? [Kamenan 1982]; 3',5'-AMP + H2O -> ? [Kamenan 1982]; ATP + H2O -> ADP + phosphate [Kamenan 1982]; phenyl phosphate + H2O -> phenol + phosphate [Kamenan 1982]
Metals and ions in Dioscorea cayenensis-rotundata: Cu2+ (activates) [Kamenan 1983]; Mg2+ (stimulates) [Kamenan 1983, Kamenan 1982]
Inhibitors (-) in Dioscorea cayenensis-rotundata: Ca2+ (10 mM) [Kamenan 1983]; EDTA [Kamenan 1983, Kamenan 1982]; Hg2+ [Kamenan 1983, Kamenan 1982]; molybdate [Kamenan 1983, Kamenan 1982]; Na+ (10 mM) [Kamenan 1983]; 2-mercaptoethanol (slight inhibition) [Kamenan 1982]; Ca2+ [Kamenan 1982]; Na+ [Kamenan 1982]
KM in Dioscorea cayenensis-rotundata: 2.9 mM for p-nitrophenyl phosphate (enzyme A) [Kamenan 1983]; 3.1 mM for p-nitrophenyl phosphate (enzyme B) [Kamenan 1983]; 3.4 mM for p-nitrophenyl phosphate (enzyme C) [Kamenan 1983]; 2.85 mM for p-nitrophenyl phosphate (cytoplasmic enzyme) [Kamenan 1982]
Specific activity in Dioscorea cayenensis-rotundata: 1100 µmol/min/mg [Kamenan 1983]; 1600 µmol/min/mg [Kamenan 1982]
Localisation in Dioscorea cayenensis-rotundata: cytoplasm (acid phosphatase A) [Kamenan 1983]; membrane (acid phosphatase B and C) [Kamenan 1983]; cytoplasm [Kamenan 1982]
Post-translational modification in Dioscorea cayenensis-rotundata: glycoprotein [Kamenan 1983]
Subunits in Dioscorea cayenensis-rotundata: monomer (1 * 56000, enzyme C, SDS-PAGE) [Kamenan 1983]; monomer (1 * 50000, enzyme B, SDS-PAGE) [Kamenan 1983]
Molecular weight in Dioscorea cayenensis-rotundata: 50000 Da (1 * 50000, enzyme B, SDS-PAGE) [Kamenan 1983]; 55000 Da (enzyme B, gel filtration) [Kamenan 1983]; 56000 Da (1 * 56000, enzyme C, SDS-PAGE) [Kamenan 1983]; 65000 Da (enzyme C, gel filtration) [Kamenan 1983]; 98000 Da (cytoplasmic enzyme A, gel filtration) [Kamenan 1983]; 98000 Da [Kamenan 1982]
pH optimum in Dioscorea cayenensis-rotundata: 4.5 (enzyme B) [Kamenan 1983]; 5 (enzyme A) [Kamenan 1983]; 5.2 (enzyme C) [Kamenan 1983]; 4.5 [Kamenan 1982]; 5 [Kamenan 1982]
pH stability in Dioscorea cayenensis-rotundata: 3-8 (stable) [Kamenan 1983]; 4-7 (at 0°C or at 37°C, stable) [Kamenan 1982]
Thermal stability in Dioscorea cayenensis-rotundata: 50 °C (stable for at least 20 min) [Kamenan 1982]
Purification in Dioscorea cayenensis-rotundata: membrane bound enzymes B and C [Kamenan 1983]; cytoplasmic enzyme A [Kamenan 1982]

Protein in Pinctada fucata: pearl oyster, two isozymes AcPAse I and II [Jing 2006]; pearl oyster [Jing 2007]
Substrates and products in Pinctada fucata: 3-phosphoglycerate + H2O -> glycerate + phosphate [Jing 2006]; 4-nitrophenyl phosphate + H2O -> 4-nitrophenol + phosphate (best substrate) [Jing 2006]; ADP + H2O -> AMP + phosphate [Jing 2006]; alpha-naphthyl phosphate + H2O -> alpha-naphthol + phosphate [Jing 2006]; AMP + H2O -> adenosine + phosphate (best substrate) [Jing 2006]; ATP + H2O -> ADP + phosphate [Jing 2006]; D-fructose 6-phosphate + H2O -> D-fructose + phosphate [Jing 2006]; D-glucose 1-phosphate + H2O -> D-glucose + phosphate [Jing 2006]; D-glucose 6-phosphate + H2O -> D-glucose + phosphate [Jing 2006]; isozymes I and II are non-specific and show a broad substrate spectrum, substrate specificties, overview [Jing 2006]; phenyl phosphate + H2O -> phenol + phosphate [Jing 2006]; p-nitrophenyl phosphate + H2O -> p-nitrophenol + phosphate [Jing 2007]
Activators (+) in Pinctada fucata: Co2+ (311% activity of isozyme II, no effect on isozyme I) [Jing 2006]; Cr3+ (130% activity of isozyme I, no effect on isozyme II) [Jing 2006]; Fe2+ (152% activity of isozyme II) [Jing 2006]; Mn2+ (113% activity of isozyme II, 107% of isozyme I) [Jing 2006]
Inhibitors (-) in Pinctada fucata: Cu2+ (92% inhibition of isozyme I and 45% inhibition of isozyme II at 5 mM) [Jing 2006]; EDTA (21% inhibition of isozyme I and poor inhibition of isozyme II at 5 mM) [Jing 2006]; Fe2+ (30% inhibition of isozyme I at 5 mM) [Jing 2006]; Fe3+ (strong inhibition of both isozymes at 5 mM) [Jing 2006]; fluoride (complete inhibition of both isozymes at 5 mM) [Jing 2006]; L-Tartrate (95% inhibition of isozyme I and 77% inhibition of isozyme II at 20 mM) [Jing 2006]; no or poor inhibition of both isozymes by EGTA and Cd2+ [Jing 2006]; Pb2+ (54% inhibition of isozyme I and 41% inhibition of isozyme II at 5 mM) [Jing 2006]; tungstate (over 90% inhibition of both isozymes at 5 mM) [Jing 2006]; Zn2+ (56% inhibition of isozyme I and 27% inhibition of isozyme II at 5 mM) [Jing 2006]
KM in Pinctada fucata: 0.194 mM for 4-nitrophenyl phosphate (pH 4.6, 47°C, purified isozyme I) [Jing 2006]; 0.237 mM for 4-nitrophenyl phosphate (pH 3.2, 57°C, purified isozyme II) [Jing 2006]
Specific activity in Pinctada fucata: 0.58 µmol/min/mg (purified isozyme I) [Jing 2006]; 0.73 µmol/min/mg (purified isozyme II) [Jing 2006]
Source tissue in Pinctada fucata: viscus [Jing 2006]; digestive gland [Jing 2007]; foot [Jing 2007]; gill [Jing 2007]; gonad [Jing 2007]; mantle [Jing 2007]
Subunits in Pinctada fucata: dimer (2 * 29800, isozyme II, SDS-PAGE) [Jing 2006]; monomer (1 * 208800, isozyme I, SDS-PAGE) [Jing 2006]
Molecular weight in Pinctada fucata: 29800 Da (2 * 29800, isozyme II, SDS-PAGE) [Jing 2006]; 197100 Da (isozyme I, gel filtration) [Jing 2006]; 208800 Da (1 * 208800, isozyme I, SDS-PAGE) [Jing 2006]; 208800 Da (SDS-PAGE) [Jing 2007]
pH optimum in Pinctada fucata: 3.2 (isozyme II) [Jing 2006]; 4.6 (isozyme I) [Jing 2006]
pH range in Pinctada fucata: 2.8-4.4 (isozyme II, 80% activity at pH 2.8 and pH 4.4) [Jing 2006]; 4-5.2 (isozyme I, 80% activity at pH 4.0 and pH 5.2) [Jing 2006]
Temperature optimum in Pinctada fucata: 47 °C (isozyme I) [Jing 2006]; 57 °C (isozyme II) [Jing 2006]
Thermal stability in Pinctada fucata: 50 °C (isozymes I and II are stable for 40 min) [Jing 2006]; 60 °C (isozyme I shows 81% reduction of activity after 5 min, isozyme II shows 57% reduction of activity after 40 min) [Jing 2006]
Purification in Pinctada fucata: isozymes AcPAse I and II, 160.5fold and 613.6fold, respectively, from viscera to homogeneity by DEAE ion exchange chromatography, gel filtration, and concanavalin A affinity chromatography [Jing 2006]
Names used in Pinctada fucata: AcPase [Jing 2006]; AcPase I [Jing 2007]; orthophosphoric monoester phosphohydrolase [Jing 2007]

Protein in Mus musculus: studied in [Hollander 1971, Hayman 2000, Valizadeh 2004]; Acp5 (Q05117) [Sun 2008]; Acp3 (Q8CE08) [Sowa 2009]
Natural substrates and products in Mus musculus: ACP5 possesses a central role in removal of the mannose 6-phosphate recognition marker [Sun 2008]
Substrates and products in Mus musculus: 4-nitrophenyl phosphate + H2O -> 4-nitrophenol + phosphate [Valizadeh 2004, Sowa 2009]; phospho-L-tyrosine + H2O -> L-tyrosine + phosphate [Valizadeh 2004]; mannose 6-phosphate glycoprotein + H2O -> ? [Sun 2008]; 6,8-difluoro-4-methylumbelliferyl phosphate + H2O -> 6,8-difluoro-4-methylumbelliferone + phosphate [Sowa 2009]; AMP + H2O -> adenosine + phosphate (at neutral pH: to a lesser extent also ATP is dephosphorylated, at pH 5.6: also ADP, and to a lesser extent ATP are dephosphorylated) [Sowa 2009]
Metals and ions in Mus musculus: Iron (required) [Valizadeh 2004]
Inhibitors (-) in Mus musculus: 4'-O-(2-fluoromalonyl)-L-tyrosine-containing peptides (inhibitory potency, overview) [Valizadeh 2004]; 4'-O-(2-malonyl)-L-tyrosine-containing peptides (inhibitory potency, overview) [Valizadeh 2004]; inhibitor-enzyme interaction [Valizadeh 2004]; phospho-L-tyrosine peptide analogues (inhibitory potency of several Fmoc-O,O-tert-butyl phospho-L-tyrosine analogue peptides, overview) [Valizadeh 2004]; L-(+)-Tartrate [Sowa 2009]
IC50 in Mus musculus: 1.45 mM for L-(+)-Tartrate [Sowa 2009]
KM in Mus musculus: kinetics [Valizadeh 2004]
Localisation in Mus musculus: lysosome [Hayman 2000]
Source tissue in Mus musculus: liver (Kupffer cells) [Hollander 1971]; bone (high activity) [Hayman 2000]; brain [Hayman 2000, Sun 2008]; colon (high activity) [Hayman 2000]; dendritic cell [Hayman 2000]; heart (trace amounts) [Hayman 2000]; kidney [Hayman 2000]; liver (high activity) [Hayman 2000]; lung [Hayman 2000]; macrophage [Hayman 2000]; the enzyme is widely expressed in many tissues, where it is associated with cells principally originating from the bone marrow, including those of osteoclast/macrophage lineage [Hayman 2000]; muscle (trace amounts) [Hayman 2000]; osteoclast [Hayman 2000]; skin [Hayman 2000]; spleen (high activity) [Hayman 2000]; stomach [Hayman 2000]; testis (trace amounts) [Hayman 2000]; thymus (high activity) [Hayman 2000]; neuroblastoma cell line (N1E-115) [Sun 2008]
Variants in Mus musculus: analysis of ACP5-deficient mice reveals that levels of mannose 6-phosphate glycoproteins are highly elevated in tissues that normally express ACP5, and this results from a failure to dephosphorylate lysosomal proteins [Sun 2008]; overexpression of ACP5 in N1E-115 neuroblastoma cells leads to an increased dephosphorylation of mannose 6-phosphate glycoproteins [Sun 2008]
Subunits in Mus musculus: homodimer (2 * 45000, SDS-PAGE) [Sowa 2009]
Molecular weight in Mus musculus: 45000 Da (2 * 45000, SDS-PAGE) [Sowa 2009]
Cloning in Mus musculus: expression in Spodopetra frugiperda Sf9 cells using the baculovirus infection system [Valizadeh 2004]; His-tagged variant expressed in Hi5 insect cells using a baculovirus expression system [Sowa 2009]
Purification in Mus musculus: recombinant enzyme to over 95% purity [Valizadeh 2004]; immobilized metal ion affinity chromatography (Ni2+) [Sowa 2009]
Application in Mus musculus: diagnostics (the tartrate-resistant acid phosphatase is a histochemical marker of the osteoclast. It is also characteristic of monohistiocytes, particularly alveolar macrophages, and is associated with diverse pathological conditions, including hairy cell leukemia and AIDS encephalopathy) [Hayman 2000]; molecular biology (ACP5 possesses a central role in removal of the mannose 6-phosphate recognition marker) [Sun 2008]
Names used in Mus musculus: Acp5 [Hayman 2000, Sun 2008]; TARP [Hayman 2000]; tartrate-resistant acid phosphatase [Hayman 2000]; purple acid phosphatase [Valizadeh 2004]; acid phosphatase 5 [Sun 2008]; ectonucleotidase [Sowa 2009]; prostatic acid phosphatase (secretory isoform) [Sowa 2009]

References:
[Chen 1988] Chen, C.H.; Chen., S.C. Evidence of acid phosphatase in the cytoplasm as a distinct entity (1988), Arch. Biochem. Biophys., 262, 427-438.
[Schweingruber 1986] Schweingruber, M.E.; Fluri, R.; Maundrell, K.; Schweingruber, A.M.; Dumermuth, E. Identification and characterization of thiamin repressible acid phosphatase in yeast (1986), J. Biol. Chem., 261, 15877-15882.
[Kamenan 1983] Kamenan, A.; Diopoh, J. Properties of two membrane-bound acid phosphatases compared with those of a cytoplasmic acid phosphatase from Dioscorea cayenensis rotundata (1983), Plant Sci. Lett., 32, 305-312.
[Kamenan 1982] Kamenan, A.; Diopoh, J. Purification and physicochemical properties of an acid phosphatase from Dioscorea cayenensis cytoplasm (1982), Plant Sci. Lett., 24, 173-182.
[Gonzales 1973a] Gonzales, L.W.; Meizel, S. Acid phosphatases of rabbit spermatozoa. I. Electrophoretic characterization of the multiple forms of acid phosphatase in rabbit spermatozoa and other semen constituents (1973), Biochim. Biophys. Acta, 320, 166-179.
[Dibenedetto 1981] Dibenedetto, G.; Teller, D.C. Molecular properties and active form of nonspecific acid phosphatase from Schizosaccharomyces pombe (1981), J. Biol. Chem., 256, 3926-3930.
[Helwig 1978] Helwig, J.J.; Farooqui, A.A.; Bollack, C.; Mandel, P. Purification and some properties of tartrate-sensitive acid phosphatase from rabbit kidney cortex (1978), Biochem. J., 175, 321-329.
[Dibenedetto 1975] Dibenedetto, G.; Cozzani, I. Nonspecific acid phosphatase from Schizosaccharomyces pombe. Purification and physical chemical properties (1975), Biochemistry, 14, 2847-2852.
[Hollander 1971] Hollander, V.P. Acid phosphatases (1971), The Enzymes, 3rd Ed. (Boyer, P. D. , ed. ), 4, 449-498.
[Gonzales 1973b] Gonzales, L.W.; Meizel, S. Acid phosphatases of rabbit spermatozoa. II. Partial purification and biochemical characterization of the multiple forms of rabbit spermatozoan acid phosphatase (1973), Biochim. Biophys. Acta, 320, 180-194.
[Dibenedetto 1972] Dibenedetto, G. Acid phosphatase in Schizosaccharomyces pombe. I. Regulation and preliminary characterization (1972), Biochim. Biophys. Acta, 286, 363-374.
[Hayman 2000] Hayman, A.R.; Bune, A.J.; Bradley, J.R.; Rashbass, J.; Cox, T.M. Osteoclastic tartrate-resistant acid phosphatase (Acp 5): its localization to dendritic cells and diverse murine tissues (2000), J. Histochem. Cytochem., 48, 219-228.
[Valizadeh 2004] Valizadeh, M.; Schenk, G.; Nash, K.; Oddie, G.W.; Guddat, L.W.; Hume, D.A.; de Jersey, J.; Burke, T.R.; Hamilton, S. Phosphotyrosyl peptides and analogues as substrates and inhibitors of purple acid phosphatases (2004), Arch. Biochem. Biophys., 424, 154-162.
[Lucchini 1990] Lucchini, A.E.; Lisa, T.A.; Domenech, C.E. Choline derivatives increase two different acid phosphatases in Rhizobium meliloti and Pseudomonas aeruginosa (1990), Arch. Microbiol., 153, 596-599.
[Jing 2006] Jing, G.; Li, L.; Li, Y.; Xie, L.; Zhang, R. Purification and partial characterization of two acid phosphatase forms from pearl oyster (Pinctada fucata) (2006), Comp. Biochem. Physiol. B, 143, 229-235.
[Domenech 1992] Domenech, C.E.; Lisa, T.A.; Salvano, M.A.; Garrido, M.N. Pseudomonas aeruginosa acid phosphatase. Activation by divalent cations and inhibition by aluminium ion (1992), FEBS Lett., 299, 96-98.
[Lisa 1984] Lisa, T.A.; Garrido, M.N.; Domenech, C.E. Pseudomonas aeruginosa acid phosphatase and cholinesterase induced by choline and its metabolic derivatives may contain a similar anionic peripheral site (1984), Mol. Cell. Biochem., 63, 113-118.
[Garrido 1988] Garrido, M.N.; Lisa, T.A.; Domenech, C.E. Pseudomonas aeruginosa acid phosphatase contains an anionic site with a trimethyl subsite. Kinetic evidence obtained with alkylammonium ions (1988), Mol. Cell. Biochem., 84, 41-49.
[Garrido 1990] Garrido, M.N.; Lisa, T.A.; Albelo, S.; Lucchesi, G.I.; Domenech, C.E. Identification of the Pseudomonas aeruginosa acid phosphatase as an phosphorylcholine phosphatase activity (1990), Mol. Cell. Biochem., 94, 89-95.
[Jing 2007] Jing, G.; Yan, Z.; Li, Y.; Xie, L.; Zhang, R. Immunolocalization of an acid phosphatase from pearl oyster (Pinctada fucata) and its in vitro effects on calcium carbonate crystal formation (2007), Mar. Biotechnol., 9, 650-659.
[Sun 2008] Sun, P.; Sleat, D.E.; Lecocq, M.; Hayman, A.R.; Jadot, M.; Lobel, P. Acid phosphatase 5 is responsible for removing the mannose 6-phosphate recognition marker from lysosomal proteins (2008), Proc. Natl. Acad. Sci. USA, 105, 16590-16595.
[Reilly 2009] Reilly, T.J.; Chance, D.L.; Calcutt, M.J.; Tanner, J.J.; Felts, R.L.; Waller, S.C.; Henzl, M.T.; Mawhinney, T.P.; Ganjam, I.K.; Fales, W.H. Characterization of a unique class C acid phosphatase from Clostridium perfringens (2009), Appl. Environ. Microbiol., 75, 3745-3754.
[Sowa 2009] Sowa, N.A.; Vadakkan, K.I.; Zylka, M.J. Recombinant mouse PAP has pH-dependent ectonucleotidase activity and acts through A(1)-adenosine receptors to mediate antinociception (2009), PLoS ONE, 4, e4248.
[Wang 2010] Wang, R.; Ohtani, K.; Wang, Y.; Yuan, Y.; Hassan, S.; Shimizu, T. Genetic and biochemical analysis of a class C non-specific acid phosphatase (NSAP) of Clostridium perfringens (2010), Microbiology, 156, 167-173.